MNXR168069: reaction in the MetaNetX namespace

Reaction: (2E)-octenoyl-[ACP] (MNXM1091246) + NADPH (MNXM738702) = octanoyl-[ACP] (MNXM1091247) + NADP(+) (MNXM5)
Not balanced or not checked.
Compounds:
- (2E)-octenoyl-[ACP] (MNXM1091246; rheaG:9635)
- NADPH (MNXM738702; chebi:57783), C21H26N7O17P3, charge -4, SMILES NC(=O)C1=CN([C@@H]2O[C@H](COP(=O)([O-])OP(=O)([O-])OC[C@H]3O[C@@H](N4C=NC5=C4N=CN=C5N)[C@H](OP(=O)([O-])[O-])[C@@H]3O)[C@@H](O)[C@H]2O)C=CC1
- octanoyl-[ACP] (MNXM1091247; rheaG:9636)
- NADP(+) (MNXM5; chebi:58349), C21H25N7O17P3, charge -3, SMILES NC(=O)C1=CC=C[N+]([C@@H]2O[C@H](COP(=O)([O-])OP(=O)([O-])OC[C@H]3O[C@@H](N4C=NC5=C4N=CN=C5N)[C@H](OP(=O)([O-])[O-])[C@@H]3O)[C@@H](O)[C@H]2O)=C1

The same reaction in each source database:
- Rhea 41848: (2E)-octenoyl-[ACP] + NADPH + H(+) = octanoyl-[ACP] + NADP(+)
